MNXR113367: geranyl-diphosphate diphosphate-lyase [(+)-beta-pinene-forming]

Reaction: (2E)-geranyl diphosphate (MNXM100) = diphosphate (MNXM11) + (1R,5R)-beta-pinene (MNXM5341)
Mass and charge balanced.
Compounds:
- (2E)-geranyl diphosphate (MNXM100; chebi:58057), C10H17O7P2, charge -3, SMILES CC(C)=CCC/C(C)=C/COP(=O)([O-])OP(=O)([O-])[O-]
- diphosphate (MNXM11; chebi:33019), HO7P2, charge -3, SMILES [H]OP(=O)([O-])OP(=O)([O-])[O-]
- (1R,5R)-beta-pinene (MNXM5341; chebi:50026), C10H16, charge 0, SMILES C=C1CC[C@@H]2C[C@H]1C2(C)C
EC numbers: 4.2.3.122 ((+)-beta-pinene synthase)

The same reaction in each source database:
- KEGG R09975 (geranyl-diphosphate diphosphate-lyase [(+)-beta-pinene-forming]): Geranyl diphosphate <=> (+)-beta-Pinene + Diphosphate
- MetaCyc RXN-8564: geranyl diphosphate => (+)-beta-pinene + diphosphate
- Rhea 32579: (2E)-geranyl diphosphate = (1R,5R)-beta-pinene + diphosphate
- ModelSEED rxn16821 (geranyl-diphosphate diphosphate-lyase [(+)-beta-pinene-forming]; (+)-beta-pinene synthase; R09975): Geranyldiphosphate = PPi + H+ + (+)-beta-Pinene
